ICG 001
Mus musculus, Comparative Toxicogenomics Database, MeSH C492448

Interactions in context:
- ICG 001 inhibits the reaction [AGT protein results in increased expression of ACE protein] (PMID 28578904)
- ICG 001 inhibits the reaction [AGT protein affects the localization of CTNNB1 protein] (PMID 28578904)
- ICG 001 inhibits the reaction [AGT protein results in decreased expression of HMOX1 protein] (PMID 28578904)
- ICG 001 inhibits the reaction [AGT protein results in decreased expression of NFE2L2 protein] (PMID 28578904)
- ICG 001 inhibits the reaction [AGT protein results in decreased expression of PODXL protein] (PMID 28578904)
- ICG 001 inhibits the reaction [AGT protein results in decreased expression of WT1 protein] (PMID 28578904)
- ICG 001 inhibits the reaction [AGT protein results in increased expression of AGT protein] (PMID 28578904)
- ICG 001 inhibits the reaction [AGT protein results in increased expression of AGTR1A protein] (PMID 28578904)
- ICG 001 inhibits the reaction [AGT protein results in increased expression of AKT2 protein] (PMID 28578904)
- ICG 001 inhibits the reaction [AGT protein results in increased expression of and results in increased activity of CTNNB1 protein] (PMID 28578904)
- ICG 001 inhibits the reaction [AGT protein results in increased expression of CCL2 protein] (PMID 28578904)
- ICG 001 inhibits the reaction [AGT protein results in increased expression of CTNNB1 mRNA] (PMID 28578904)
- ICG 001 inhibits the reaction [AGT protein results in increased expression of DES protein] (PMID 28578904)
- ICG 001 inhibits the reaction [AGT protein results in increased expression of MMP7 protein] (PMID 28578904)
- ICG 001 inhibits the reaction [AGT protein results in increased expression of PTGS2 protein] (PMID 28578904)
- ICG 001 inhibits the reaction [AGT protein results in increased expression of RELA protein] (PMID 28578904)
- ICG 001 inhibits the reaction [AGT protein results in increased expression of REN1 protein] (PMID 28578904)
- ICG 001 inhibits the reaction [AGT protein results in increased expression of SNAI1 protein] (PMID 28578904)
- ICG 001 inhibits the reaction [AGT protein results in increased expression of TWIST1 protein] (PMID 28578904)
- ICG 001 inhibits the reaction [AGT protein results in increased expression of WNT1 mRNA] (PMID 28578904)
- ICG 001 inhibits the reaction [AGT protein results in increased expression of WNT1 protein] (PMID 28578904)
